Reaction: GDP (MNXM1103285) + (Gal)3 (Glc)1 (GlcNAc)2 (LFuc)3 (Cer)1 (MNXM163061) = GDP-L-fucose (MNXM1364175) + (Gal)3 (Glc)1 (GlcNAc)2 (LFuc)2 (Cer)1 (MNXM163979)
Not balanced or not checked.
Compounds:
- GDP (MNXM1103285; chebi:58189), C10H12N5O11P2, charge -3, SMILES NC1=NC2=C(N=CN2[C@@H]2O[C@H](COP(=O)([O-])OP(=O)([O-])[O-])[C@@H](O)[C@H]2O)C(=O)N1
- (Gal)3 (Glc)1 (GlcNAc)2 (LFuc)3 (Cer)1 (MNXM163061; biggM:fucfucfucgalacglcgal14acglcgalgluside_cho)
- GDP-L-fucose (MNXM1364175; chebi:17009), C16H25N5O15P2, charge 0, SMILES C[C@@H]1OC(OP(=O)(O)OP(=O)(O)OC[C@H]2O[C@@H](N3C=NC4=C3N=C(N)NC4=O)[C@H](O)[C@@H]2O)[C@@H](O)[C@H](O)[C@@H]1O
- (Gal)3 (Glc)1 (GlcNAc)2 (LFuc)2 (Cer)1 (MNXM163979; biggM:fucfucgalacglcgal14acglcgalgluside_cho)

The same reaction in each source database:
- BiGG: GDP C10H12N5O11P2 + H+ + (Gal)3 (Glc)1 (GlcNAc)2 (LFuc)3 (Cer)1 = GDP-L-fucose + (Gal)3 (Glc)1 (GlcNAc)2 (LFuc)2 (Cer)1

Names: Alpha-(1,3)-fucosyltransferase

Source identifiers: BiGG FUT95g_cho
MetaNetX MNXR99756
